ATP (part 3 of 3)
KEGG compound C00002

Reactions
  ATP + 3-[(3aS,4S,7aS)-7a-Methyl-1,5-dioxo-octahydro-1H-inden-4-yl]propanoate + CoA <=> AMP + Diphosphate + 3-[(3aS,4S,7aS)-7a-Methyl-1,5-dioxo-octahydro-1H-inden-4-yl]propanoyl-CoA (R10769, EC 6.2.1.41)
  ATP + Delta4-Dafachronic acid + CoA <=> AMP + Diphosphate + (25S)-3-Oxocholest-4-en-26-oyl-CoA (R10770, EC 6.2.1.42)
  ATP + 2-Hydroxy-7-methoxy-5-methyl-1-naphthoate + CoA <=> AMP + Diphosphate + 2-Hydroxy-7-methoxy-5-methyl-1-naphthoyl-CoA (R10771, EC 6.2.1.43)
  ATP + L-Glutamate + Aniline <=> ADP + Orthophosphate + N5-Phenyl-L-glutamine (R10772, EC 6.3.1.18)
  (R)-Mevalonate + ATP <=> (R)-Mevalonate 3-phosphate + ADP (R10779, EC 2.7.1.185)
  (R)-Mevalonate 3-phosphate + ATP <=> (R)-Mevalonate 3,5-bisphosphate + ADP (R10780, EC 2.7.1.186)
  ATP + 3-(Methylthio)propanoate + CoA <=> AMP + Diphosphate + 3-(Methylthio)propanoyl-CoA (R10820, EC 6.2.1.44)
  ATP + (R)-Pantoate + beta-Alanine <=> ADP + Orthophosphate + Pantothenate (R10821, EC 6.3.2.44)
  5 ATP + 3 L-4-Hydroxyphenylglycine + L-Arginine + L-Serine + H2O <=> 5 AMP + 5 Diphosphate + Nocardicin G + L-4-Hydroxyphenylglycyl-L-arginine (R10880)
  ATP + Tabtoxinine-beta-lactam + L-Threonine <=> ADP + Orthophosphate + Tabtoxin (R10892, EC 6.3.2.-)
  ATP + UDP-N-acetylmuramate + L-Alanyl-gamma-D-glutamyl-meso-2,6-diaminoheptanedioate <=> ADP + Orthophosphate + UDP-N-acetylmuramoyl-L-alanyl-gamma-D-glutamyl-meso-2,6-diaminopimelate (R10901, EC 6.3.2.45)
  ATP + Tyramine + L-Glutamate <=> ADP + Orthophosphate + gamma-Glutamyltyramine (R10902, EC 6.3.4.24)
  3 ATP <=> pppA2'p5'A2'p5'A + 2 Diphosphate (R10909, EC 2.7.7.84)
  n ATP <=> 2-5A + (n-1) Diphosphate (R10910, EC 2.7.7.84)
  L-Glutamate + alpha-Aminoadipate carrier protein LysW + ATP <=> LysW-L-glutamate + ADP + Orthophosphate (R10929, EC 6.3.2.60, 6.3.2.-)
  LysW-L-glutamate + ATP <=> LysW-L-glutamyl 5-phosphate + ADP (R10930, EC 2.7.2.19, 2.7.2.-)
  ATP + Fumarate + L-2,3-Diaminopropanoate <=> AMP + Diphosphate + N3-Fumaroyl-L-2,3-diaminopropanoate (R10940, EC 6.3.2.46)
  ATP + N(beta)-Epoxysuccinamoyl-DAP + L-Valine <=> ADP + Orthophosphate + N(beta)-Epoxysuccinamoyl-DAP-Val (R10941, EC 6.3.2.47)
  ATP + 3-{[(2E)-4-Amino-4-oxobut-2-enoyl]amino}-L-alanine + L-Valine <=> ADP + Orthophosphate + Dapdiamide A (R10942, EC 6.3.2.47)
  ATP + 3-{[(2E)-4-Amino-4-oxobut-2-enoyl]amino}-L-alanine + L-Isoleucine <=> ADP + Orthophosphate + Dapdiamide B (R10943, EC 6.3.2.47)
  ATP + 3-{[(2E)-4-Amino-4-oxobut-2-enoyl]amino}-L-alanine + L-Leucine <=> ADP + Orthophosphate + Dapdiamide C (R10944, EC 6.3.2.47)
  ATP + HCO3- <=> ADP + Carboxyphosphate (R10948, EC 6.3.5.5)
  ATP + 1-Phosphatidyl-D-myo-inositol <=> ADP + 1-Phosphatidyl-1D-myo-inositol 5-phosphate (R10951, EC 2.7.1.150)
  ATP + 1D-myo-Inositol 1,3,4,5-tetrakisphosphate <=> ADP + 1D-myo-Inositol 1,3,4,5,6-pentakisphosphate (R10953, EC 2.7.1.151)
  ATP + 6-Deoxy-6-sulfo-D-fructose <=> ADP + 6-Deoxy-6-sulfo-D-fructose 1-phosphate (R10970, EC 2.7.1.184)
  ATP + L-Glutamate + (S)-2-Aminobutanoate <=> ADP + Orthophosphate + gamma-L-Glutamyl-L-2-aminobutyrate (R10993, EC 6.3.2.2)
  ATP + gamma-L-Glutamyl-L-2-aminobutyrate + Glycine <=> ADP + Orthophosphate + Ophthalmate (R10994, EC 6.3.2.3)
  N-Acetylmuramate + ATP <=> N-Acetylmuramic acid alpha-1-phosphate + ADP (R11024, EC 2.7.1.221)
  [5-(Aminomethyl)furan-3-yl]methyl phosphate + ATP <=> [5-(Aminomethyl)furan-3-yl]methyl diphosphate + ADP (R11039, EC 2.7.4.31)
  L-Anticapsin + L-Alanine + ATP <=> Bacilysin + Orthophosphate + ADP (R11064, EC 6.3.2.49)
  ATP + L-allo-Isoleucine + Peptidyl-carrier protein <=> AMP + Diphosphate + L-allo-Isoleucyl-[peptidyl-carrier protein] (R11084, EC 6.2.1.46)
  ATP + L-Arginine + L-Amino acid <=> ADP + Orthophosphate + L-Arginyl-L-amino acid (R11085, EC 6.3.2.48)
  ATP + Protein-L-arginine <=> ADP + Protein N(omega)-phospho-L-arginine (R11090, EC 2.7.14.1)
  ATP + (R)-Lipoate + [Lipoyl-carrier protein]-L-lysine <=> Protein N6-(lipoyl)lysine + AMP + Diphosphate (R11143, EC 6.3.1.20)
  ATP + (S)-4,5-Dihydroxypentane-2,3-dione <=> ADP + (4S)-4-Hydroxy-5-phosphooxypentane-2,3-dione (R11183, EC 2.7.1.189)
  ATP + Acarbose <=> ADP + Acarbose 7IV-phosphate (R11184, EC 2.7.1.187)
  ATP + 2-epi-5-epi-Valiolone <=> ADP + 2-epi-5-epi-Valiolone 7-phosphate (R11185, EC 2.7.1.188)
  ATP + Prokaryotic ubiquitin-like protein + Protein lysine <=> ADP + Orthophosphate + Pupylated protein (R11207, EC 6.3.1.19)
  Valienone + ATP <=> Valienone 7-phosphate + ADP (R11234, EC 2.7.1.214)
  Kanamycin B + Carbamoyl phosphate + ATP + H2O <=> Nebramycin factor 4 + AMP + Diphosphate + Orthophosphate (R11279, EC 6.1.2.2)
  ATP + (S)-beta-Tyrosine + Peptidyl-carrier protein <=> AMP + Diphosphate + (S)-beta-Tyrosyl-[pcp] (R11367, EC 6.2.1.-)
  ATP + 6-Methylsalicylate + CoA <=> AMP + Diphosphate + 6-Methylsalicylyl-CoA (R11370, EC 6.2.1.-)
  ATP + (R)-2-Aza-beta-tyrosine + Peptidyl-carrier protein <=> AMP + Diphosphate + (R)-2-Aza-beta-tyrosyl-[pcp] (R11392, EC 6.2.1.-)
  ATP + 3-O-[N-Acetyl-beta-D-galactosaminyl-(1->3)-N-acetyl-beta-D-glucosaminyl-(1->4)-alpha-D-mannosyl]-L-threonyl-[protein] <=> ADP + 3-O-[N-Acetyl-beta-D-galactosaminyl-(1->3)-N-acetyl-beta-D-glucosaminyl-(1->4)-alpha-D-(6-phospho)mannosyl]-L-threonyl-[protein] (R11400, EC 2.7.1.183)
  ATP + Validone <=> ADP + Validone 7-phosphate (R11406, EC 2.7.1.214)
  ATP + L-Erythrulose <=> ADP + Erythrulose 1-phosphate (R11460, EC 2.7.1.209)
  ATP + D-Erythrulose <=> ADP + D-Erythrulose 4-phosphate (R11461, EC 2.7.1.210)
  ATP + Malonyl-[acyl-carrier protein] + L-Glutamine + H2O <=> AMP + Diphosphate + Malonamoyl-[acyl-carrier protein] + L-Glutamate (R11515, EC 6.3.5.-)
  Bacteriochlorophyllide g + 2 Oxidized ferredoxin + ADP + Orthophosphate <=> Divinyl chlorophyllide a + 2 Reduced ferredoxin + ATP + H2O + 2 H+ (R11531, EC 1.3.7.14)
  ATP + Erythritol <=> ADP + D-Erythritol 1-phosphate (R11536, EC 2.7.1.215)
  ATP + 17-(4-Hydroxyphenyl)heptadecanoate <=> Diphosphate + 17-(4-Hydroxyphenyl)heptadecanoyl adenylate (R11537, EC 6.2.1.51)
  ATP + 19-(4-Hydroxyphenyl)nonadecanoate <=> Diphosphate + 19-(4-Hydroxyphenyl)nonadecanoyl adenylate (R11538, EC 6.2.1.51)
  ATP + D-Ribose 5-phosphate <=> Diphosphate + ADP-ribose (R11553, EC 2.7.7.96)
  ATP + 3-Hydroxy-4-methylanthranilate <=> Diphosphate + (3-Hydroxy-4-methylanthranilyl)adenylate (R11554, EC 2.7.7.97)
  ATP + 4-Hydroxybenzoate <=> Diphosphate + 4-Hydroxybenzoyl-adenylate (R11608, EC 6.2.1.50)
  Nickel-sirohydrochlorin + 2 ATP + 2 L-Glutamine + 2 H2O <=> Nickel-sirohydrochlorin a,c-diamide + 2 ADP + 2 L-Glutamate + 2 Orthophosphate (R11627, EC 6.3.5.12)
  ATP + Nickel-sirohydrochlorin a,c-diamide + 3 Reduced acceptor + H2O <=> ADP + Orthophosphate + 15,17(3)-Seco-F430-17(3)-acid + 3 Acceptor (R11628, EC 6.3.3.7)
  15,17(3)-Seco-F430-17(3)-acid + ATP <=> Coenzyme F430 + ADP + Orthophosphate (R11629, EC 6.4.1.9)
  ATP + L-Carnitine + CoA <=> AMP + Diphosphate + L-Carnitinyl-CoA (R11632, EC 6.2.1.48)
  ATP + Formate <=> dATP + CO2 + H2O (R11634, EC 1.1.98.6)
  4-Methoxy-2,2'-bipyrrole-5-carbaldehyde + 2-Methyl-3-n-amyl-pyrrole + ATP <=> Prodigiosin + ADP + Orthophosphate (R11662)
  4-Methoxy-2,2'-bipyrrole-5-carbaldehyde + 2-Undecylpyrrole + ATP <=> Undecylprodigiosin + ADP + Orthophosphate (R11673)
  L-2-Aminoadipate 6-semialdehyde + NADP+ + AMP + Diphosphate <=> L-2-Aminoadipate + NADPH + H+ + ATP (R11679, EC 1.2.1.95)
  ATP + 3-Dehydro-L-erythronate <=> ADP + 3-Dehydro-4-phospho-L-erythronate (R11706, EC 2.7.1.217)
  ATP + 3-Dehydro-L-threonate <=> ADP + 3-Dehydro-4-phospho-D-erythronate (R11707, EC 2.7.1.217)
  ATP + L-Isoleucine + Acetoacetyl-CoA <=> AMP + Diphosphate + Tenuazonic acid + CoA (R11723, EC 6.3.2.50)
  (2R,3S)-2-Alkyl-3-hydroxyalkanoate + ATP <=> cis-3-Alkyl-4-alkyloxetan-2-one + AMP + Diphosphate (R11775, EC 6.1.3.1)
  ATP + D-Threonate <=> ADP + 4-Phospho-D-threonate (R11784, EC 2.7.1.219)
  ATP + D-Erythronate <=> ADP + 4-Phospho-D-erythronate (R11803, EC 2.7.1.220)
  ATP + 4-Hydroxybenzoate + Acyl-carrier protein <=> AMP + Diphosphate + 4-Hydroxybenzoyl-[acp] (R11872, EC 6.2.1.50)
  ATP + 5-Fluorouridine monophosphate <=> ADP + 5-Fluorouridine diphosphate (R11891, EC 2.7.4.14)
  ATP + 5-Fluorodeoxyuridine monophosphate <=> ADP + 5-Fluorodeoxyuridine diphosphate (R11892, EC 2.7.4.14)
  ATP + 5-Fluorouridine diphosphate <=> ADP + 5-Fluorouridine triphosphate (R11894, EC 2.7.4.6)
  ATP + 5-Fluorodeoxyuridine diphosphate <=> ADP + 5-Fluorodeoxyuridine triphosphate (R11895, EC 2.7.4.6)
  ATP + 17-(4-Hydroxyphenyl)heptadecanoate + Acyl-carrier protein <=> AMP + Diphosphate + 17-(4-Hydroxyphenyl)heptadecanoyl-[acp] (R11922, EC 6.2.1.51)
  ATP + 19-(4-Hydroxyphenyl)nonadecanoate + Acyl-carrier protein <=> AMP + Diphosphate + 19-(4-Hydroxyphenyl)nonadecanoyl-[acp] (R11924, EC 6.2.1.51)
  ATP + L-Firefly luciferin + CoA <=> AMP + Diphosphate + L-Firefly luciferyl-CoA (R11926, EC 6.2.1.52)
  ATP + 4-Hydroxytryptamine <=> ADP + Norbaeocystin (R11933, EC 2.7.1.222)
  ATP + L-Glutamine + H2O <=> AMP + Orthophosphate + N5-Phospho-L-glutamine (R11941, EC 2.7.3.13)
  ATP + (-)-Jasmonic acid + L-Amino acid <=> AMP + Diphosphate + Jasmonoyl-L-amino acid (R11950, EC 6.3.2.52)
  ATP + Rifampicin + H2O <=> AMP + 21-Phosphorifampicin + Orthophosphate (R11964, EC 2.7.9.6)
  ATP + L-Proline <=> Diphosphate + (L-Prolyl)adenylate (R12056, EC 6.2.1.53)
  ATP + Pyridinium-3,5-biscarboxylic acid mononucleotide <=> Diphosphate + 5-Carboxy-1-(5-O-phospho-beta-D-ribofuranosyl)pyridin-1-ium-3-carbonyl adenylate (R12059, EC 4.4.1.37, 4.4.1.45)
  [Protein]-L-cysteine + Pyridinium-3,5-biscarboxylic acid mononucleotide + ATP <=> [Protein]-dehydroalanine + Pyridinium-3-carboxy-5-thiocarboxylic acid mononucleotide + AMP + Diphosphate (R12062, EC 4.4.1.37)
  ATP + Pyridinium-3-carboxy-5-thiocarboxylic acid mononucleotide <=> Diphosphate + 1-(5-O-Phospho-beta-D-ribofuranosyl)-5-(sulfanylcarbonyl)pyridin-1-ium-3-carbonyl adenylate (R12063, EC 4.4.1.37, 4.4.1.45)
  [Protein]-L-cysteine + Pyridinium-3-carboxy-5-thiocarboxylic acid mononucleotide + ATP <=> [Protein]-dehydroalanine + Pyridinium-3,5-biscarboxylic acid mononucleotide + AMP + Diphosphate (R12066, EC 4.4.1.37)
  12 Reduced ferredoxin + 12 H+ + Nitrogen + 40 ATP + 40 H2O <=> 12 Oxidized ferredoxin + 3 Hydrogen + 2 Ammonia + 40 ADP + 40 Orthophosphate (R12084, EC 1.18.6.2)
  ATP + [SAMP]-Gly-Gly <=> Diphosphate + [SAMP]-Gly-Gly-AMP (R12099, EC 2.7.7.100)
  ATP + Medium-chain fatty acid + Acyl-carrier protein <=> AMP + Diphosphate + Medium-chain acyl-[acyl-carrier protein] (R12148, EC 6.2.1.47)
  2 ATP + 2 Cob(II)alamin + [Reduced NADPH---hemoprotein reductase] <=> 2 Triphosphate + 2 Cobamide coenzyme + [Oxidized NADPH---hemoprotein reductase] (R12183, EC 2.5.1.17)
  2 ATP + 2 Cob(II)yrinate a,c diamide + [Reduced NADPH---hemoprotein reductase] <=> 2 Triphosphate + 2 Adenosyl cobyrinate a,c diamide + [Oxidized NADPH---hemoprotein reductase] (R12184, EC 2.5.1.17)
  L-Tyrosinal + NADP+ + AMP + Diphosphate <=> L-Tyrosine + NADPH + H+ + ATP (R12235, EC 1.2.1.101)
  ATP + 5-Amino-1-(beta-D-ribosyl)imidazole <=> ADP + Aminoimidazole ribotide (R12245, EC 2.7.1.223)
  ATP + Cytidine 5'-diphosphoramidate <=> ADP + Cytidine 3'-phospho-5'-diphosphoramidate (R12246, EC 2.7.1.224)
  ATP + UDP-N-acetyl-alpha-D-muramoyl-L-alanyl-L-glutamate + H2O <=> AMP + Diphosphate + UDP-N-acetylmuramoyl-L-alanyl-D-glutamate (R12271, EC 5.1.1.23)
  ATP + UDP-N-acetylmuramoyl-L-alanine + L-Glutamate <=> ADP + Orthophosphate + UDP-N-acetyl-alpha-D-muramoyl-L-alanyl-L-glutamate (R12272, EC 6.3.2.53)
  O-mannose core M3 + ATP <=> Phospho-core M3 + ADP (R12293, EC 2.7.1.183)
  ATP + Malonate + CoA <=> AMP + Diphosphate + Malonyl-CoA (R12300, EC 6.2.1.76, 6.2.1.-)
  ATP + L-2,3-Diaminopropanoate + Citrate <=> AMP + Diphosphate + 2-[(L-Alanin-3-ylcarbamoyl)methyl]-2-hydroxybutanedioate (R12308, EC 6.3.2.54)
  ATP + 2-[(2-Aminoethylcarbamoyl)methyl]-2-hydroxybutanedioate + L-2,3-Diaminopropanoate <=> AMP + Diphosphate + 2-[(L-Alanin-3-ylcarbamoyl)methyl]-3-(2-aminoethylcarbamoyl)-2-hydroxypropanoate (R12311, EC 6.3.2.55)
  ATP + 2-[(L-Alanin-3-ylcarbamoyl)methyl]-3-(2-aminoethylcarbamoyl)-2-hydroxypropanoate + 2-Oxoglutarate <=> AMP + Diphosphate + Staphyloferrin B (R12312, EC 6.3.2.56)
  ATP + Undecaprenyl-diphospho-N-acetylmuramoyl-(N-acetylglucosamine)-L-alanyl-gamma-D-glutamyl-L-lysyl-D-alanyl-D-alanine <=> ADP + beta-D-GlcNAc-(1->4)-Mur2Ac(oyl-L-Ala-gamma-D-O-P-Glu-L-Lys-D-Ala-D-Ala)-diphospho-ditrans,octacis-undecaprenol (R12330, EC 6.3.5.13)
  ATP + L-Serine <=> ADP + O-Phospho-L-serine (R12344, EC 2.7.1.225)
  N3-Fumaroyl-L-2,3-diaminopropanoate + L-Glutamine + ATP + H2O <=> 3-{[(2E)-4-Amino-4-oxobut-2-enoyl]amino}-L-alanine + L-Glutamate + AMP + Diphosphate (R12352, EC 6.3.5.-)
  D-Ornithine + Citrate + ATP <=> N5-Citryl-D-ornithine + AMP + Diphosphate (R12353, EC 6.3.2.58)
  N5-Citryl-D-ornithine + Citrate + ATP <=> Staphyloferrin A + AMP + Diphosphate (R12354, EC 6.3.2.57)
  ATP + Octadecanoic acid <=> Diphosphate + (Stearoyl)adenylate (R12393, EC 6.2.1.57)
  ATP + Octadecanoic acid + Peptidyl-carrier protein <=> AMP + Diphosphate + Stearoyl-[(hydroxy)phthioceranic acid synthase] (R12395, EC 6.2.1.57)
  ATP + Hexadecanoic acid <=> Diphosphate + (Palmitoyl)adenylate (R12396, EC 6.2.1.57)
  ATP + Hexadecanoic acid + Peptidyl-carrier protein <=> AMP + Diphosphate + Palmitoyl-[(hydroxy)phthioceranic acid synthase] (R12398, EC 6.2.1.57)
  Anthranilate + L-Tryptophan + L-Alanine + 3 ATP <=> Fumiquinazoline F + 3 AMP + 3 Diphosphate + H2O (R12417, EC 6.3.2.-)
  Fumiquinazoline F-indoline-2',3'-diol + L-Alanine + ATP <=> Fumiquinazoline A + AMP + Diphosphate + H2O (R12419, EC 6.3.2.-)
  ATP + Octanoic acid + Lipoyl-carrier protein E2 <=> [Lipoyl-carrier protein E2]-N6-octanoyl-L-lysine + AMP + Diphosphate (R12429, EC 6.3.1.20)
  ATP + (R)-Lipoate + Glycine cleavage system H <=> Lipoylprotein + AMP + Diphosphate (R12433, EC 6.3.1.20)
  ATP + Dihydrolipoate <=> Dihydrolipoyl-AMP + Diphosphate (R12434)
  ATP + (R)-Lipoate + Lipoyl-carrier protein E2 <=> Enzyme N6-(lipoyl)lysine + AMP + Diphosphate (R12449, EC 6.3.1.20)
  ATP + Isophthalate + CoA <=> AMP + Diphosphate + Isophthalyl-CoA (R12485, EC 6.2.1.58)
  ATP + Marinolic acid <=> AMP + Diphosphate + Marinoloyl-CoA (R12494, EC 6.2.1.60)
  ATP + Pseudomonic acid <=> AMP + Diphosphate + Pseudomonoyl-CoA (R12495, EC 6.2.1.60)
  ATP + Amicoumacin A <=> ADP + Amicoumacin A 2-phosphate (R12530, EC 2.7.1.230)
  ATP + L-Arginine <=> Diphosphate + (L-Arginyl)adenylate (R12572, EC 6.2.1.63)
  L-Arginine + Peptidyl-carrier protein + ATP <=> L-Arginyl-[pcp] + AMP + Diphosphate (R12573, EC 6.2.1.63)
  ATP + 3,4-Dihydroxybenzoate + Aryl-carrier protein <=> AMP + Diphosphate + 3,4-Dihydroxybenzoyl-[aryl-carrier protein] (R12575, EC 6.2.1.62)
  ATP + 3,4-Dihydroxybenzoate <=> Diphosphate + (3,4-Dihydroxybenzoyl)adenylate (R12576, EC 6.2.1.62)
  UDP-N-acetyl-D-galactosaminuronic acid + ATP + L-Glutamine + H2O <=> UDP-2-acetamido-2-deoxy-alpha-D-galacturonamide + AMP + L-Glutamate + Diphosphate (R12590, EC 6.3.5.-)
  Spermidine + Citrate + ATP <=> N-Citryl-spermidine + AMP + Diphosphate (R12596, EC 6.3.2.-)
  N-Citryl-spermidine + Spermidine + ATP <=> N8,N'8-Citryl-bis(spermidine) + AMP + Diphosphate (R12598, EC 6.3.2.-)
  N1-(3,4-Dihydroxybenzoyl)-N8-citryl spermidine + Spermidine + ATP <=> N1-(3,4-Dihydroxybenzoyl)-N8,N'8-citryl-bis(spermidine) + AMP + Diphosphate (R12599, EC 6.3.2.-)
  ATP + 3-Oxoisoapionate <=> ADP + 3-Oxoisoapionate 4-phosphate (R12616, EC 2.7.1.231)
  ATP + Salicylate <=> (Salicyl)adenylate + Diphosphate (R12640, EC 6.2.1.61, 6.2.1.65)
  ATP + Salicylate + CoA <=> AMP + Diphosphate + 2-Hydroxybenzoyl-CoA (R12642, EC 6.2.1.65)
  ATP + D-Ribulose <=> ADP + D-Ribulose 1-phosphate (R12695, EC 2.7.1.51)
  ATP + Glycine <=> Diphosphate + Glycyl-AMP (R12721, EC 6.2.1.66)
  ATP + Glycine + Peptidyl-carrier protein <=> AMP + Diphosphate + Glycyl-[peptidyl-carrier protein] (R12723, EC 6.2.1.66)
  ATP + L-Alanine <=> Diphosphate + (L-Alanyl)adenylate (R12725, EC 6.2.1.67)
  ATP + L-Alanine + Peptidyl-carrier protein <=> AMP + Diphosphate + L-Alanyl-[peptidyl-carrier protein] (R12727, EC 6.2.1.67)
  ATP + L-Glutamate <=> Diphosphate + (L-Glutamyl)adenylate (R12728, EC 6.2.1.68)
  ATP + L-Glutamate + Peptidyl-carrier protein <=> AMP + Diphosphate + L-Glutamyl-[peptidyl-carrier protein] (R12730, EC 6.2.1.68)
  ATP + Levoglucosan + H2O <=> ADP + D-Glucose 6-phosphate (R12746, EC 2.7.1.232)
  ATP + 1,6-Anhydro-N-acetyl-beta-muramate + H2O <=> ADP + N-Acetylmuramic acid 6-phosphate (R12755, EC 2.7.1.170)
  ATP + L-Cysteine <=> Diphosphate + (L-Cysteinyl)adenylate (R12765, EC 6.2.1.69)
  ATP + L-Cysteine + Peptidyl-carrier protein <=> AMP + Diphosphate + L-Cysteinyl-protein (R12767, EC 6.2.1.69)
  ATP + L-Threonine <=> Diphosphate + (L-Threonyl)adenylate (R12772, EC 6.2.1.70)
  ATP + L-Threonine + Peptidyl-carrier protein <=> AMP + Diphosphate + L-Threonyl-[L-threonyl-carrier protein] (R12774, EC 6.2.1.70)
  ATP + 2,3-Dihydroxybenzoate + Aryl-carrier protein <=> AMP + Diphosphate + 2,3-Dihydroxybenzoyl-[aryl-carrier protein] (R12777, EC 6.2.1.71)
  ATP + L-Serine <=> Diphosphate + (L-Seryl)adenylate (R12779, EC 6.2.1.72)
  ATP + L-Serine + Peptidyl-carrier protein <=> AMP + Diphosphate + L-Seryl-[peptidyl-carrier protein] (R12781, EC 6.2.1.72)
  ATP + L-Tryptophan <=> Diphosphate + (L-Tryptophyl)adenylate (R12782, EC 6.2.1.73)
  ATP + L-Tryptophan + Peptidyl-carrier protein <=> AMP + Diphosphate + L-Tryptophyl-[peptidyl-carrier protein] (R12784, EC 6.2.1.73)
  ATP + dGMP + L-Aspartate <=> ADP + Orthophosphate + N6-Succino-2-amino-2'-deoxyadenylate (R12786, EC 6.3.4.25)
  ATP + 3-Amino-5-hydroxybenzoate + Acyl-carrier protein <=> 3-Amino-5-hydroxybenzoyl-[acyl-carrier protein] + AMP + Diphosphate (R12789, EC 6.2.1.74)
  ATP + Apulose <=> ADP + Apulose 4-phosphate (R12792, EC 2.7.1.233)
  ATP + Fatty acid <=> ADP + Acyl phosphate (R12793, EC 2.7.2.18)
  ATP + Salicylate + Peptidyl-carrier protein <=> AMP + Diphosphate + Salicyl-[peptidyl-carrier protein] (R12805, EC 6.2.1.61)
  ATP + D-Alanine + G13185 <=> AMP + Diphosphate + G13186 (R12812, EC 6.1.1.13)
  ATP + D-Arabinose <=> ADP + alpha-D-Arabinopyranose 1-phosphate (R12824, EC 2.7.1.-)
  dZMP + ATP <=> dZDP + ADP (R12852, EC 2.7.4.8)
  dZDP + ATP <=> dZTP + ADP (R12853, EC 2.7.4.6)
  ATP + D-Alanine + alpha-Glycosylated WTA <=> AMP + Diphosphate + G13180 (R12863, EC 6.1.1.13)
  ATP + D-Alanine + beta-Glycosylated WTA <=> AMP + Diphosphate + G13171 (R12867, EC 6.1.1.13)
  ATP + D-Alanine + alpha-O-GlcNAcylated WTA <=> AMP + Diphosphate + G13175 (R12871, EC 6.1.1.13)
  ATP + D-Alanine + beta-O-GlcNAcylated WTA <=> AMP + Diphosphate + G13177 (R12873, EC 6.1.1.13)
  ATP + D-Alanine + G13178 <=> AMP + Diphosphate + G13179 (R12875, EC 6.1.1.13)
  Prenol + ATP <=> Dimethylallyl phosphate + ADP (R12897, EC 2.7.1.-)
  ATP + D-Alanine + G13192 <=> AMP + Diphosphate + G13193 (R12904, EC 6.1.1.13)
  8-Amino-7-(carboxyamino)nonanoate + ATP <=> Dethiobiotin + ADP + Orthophosphate (R12934, EC 6.3.3.3)
  ATP + D-Tagatopyranose 1-phosphate <=> ADP + D-Tagatose 1,6-bisphosphate (R12940, EC 2.7.1.234)
  ATP + 3-Amino-2-hydroxy-4-methoxybenzoate + Nitrite <=> AMP + Diphosphate + Cremeomycin + H2O (R12943, EC 6.7.1.1)
  2 ATP + 2 Cob(II)alamin + [Reduced NADPH---hemoprotein reductase] <=> 2 Diphosphate + 2 Orthophosphate + 2 Cobamide coenzyme + [Oxidized NADPH---hemoprotein reductase] (R12945, EC 2.5.1.154)
  ATP + G13205 <=> ADP + G13206 (R12951, EC 2.7.1.235)
  ATP + Indole-3-acetate + CoA <=> AMP + Diphosphate + S-2-(Indol-3-yl)acetyl-CoA (R12968, EC 6.2.1.75)
  ATP + NAD+ <=> ADP + 3'-NADP+ (R12980, EC 2.7.1.236)
  Sulfoacetate + CoA + ATP <=> Sulfoacetyl-CoA + AMP + Diphosphate (R13030, EC 6.2.1.-)
  alpha-D-Ribose 1-phosphate + ATP <=> D-Ribose 1,5-bisphosphate + ADP (R13089, EC 2.7.1.239)
  ATP + [Protein]-L-serine <=> ADP + [Protein]-O-phospho-L-serine (R13188, EC 2.7.11.35, 2.7.11.38)
  ATP + [Protein]-L-threonine <=> ADP + [Protein]-O-phospho-L-threonine (R13189, EC 2.7.11.35, 2.7.11.38)
  ATP + D-Fructose 6-phosphate <=> ADP + beta-D-Fructose 2,6-bisphosphate (R13202, EC 2.7.1.105)
  ATP + D-Fructose 1-phosphate <=> ADP + D-Fructose 1,6-bisphosphate (R13203, EC 2.7.1.56)
  9 ATP + 6 NADPH + 3 CO2 + 5 H2O + 6 H+ <=> 9 ADP + 6 NADP+ + D-Glyceraldehyde 3-phosphate + 8 Orthophosphate (R13205)
  3 ATP + NADPH + 3 CO2 + HCO3- + NADH + 4 Reduced ferredoxin + Hydroquinone + 6 H+ <=> 3 ADP + NADP+ + Oxaloacetate + 3 Orthophosphate + NAD+ + 4 Oxidized ferredoxin + Quinone + H2O (R13206)
  3 ATP + NADPH + 4 CO2 + NADH + 4 Reduced ferredoxin + Hydroquinone + 6 H+ <=> 2 ADP + AMP + NADP+ + Oxaloacetate + 2 Orthophosphate + Diphosphate + NAD+ + 4 Oxidized ferredoxin + Quinone (R13207)
  ATP + 2 NADPH + 2 CO2 + CoA + NADH + 2 Reduced ferredoxin + 5 H+ <=> ADP + 2 NADP+ + Acetyl-CoA + Orthophosphate + NAD+ + 2 Oxidized ferredoxin + 2 H2O (R13208)
  5 ATP + 6 NADPH + 3 HCO3- + Quinone + 6 H+ <=> 3 ADP + 2 AMP + 6 NADP+ + Pyruvate + 3 Orthophosphate + 2 Diphosphate + Hydroquinone + H2O (R13209)
  3 ATP + 2 NADPH + 2 CO2 + CoA + 2 Reduced ferredoxin + Hydroquinone + H2O + 4 H+ <=> ADP + 2 AMP + 2 NADP+ + Acetyl-CoA + 3 Orthophosphate + Diphosphate + 2 Oxidized ferredoxin + Quinone (R13210)
  4 ATP + 5 NADPH + 2 HCO3- + CoA + NAD+ + 4 H+ <=> 2 ADP + 2 AMP + 5 NADP+ + Acetyl-CoA + 2 Orthophosphate + 2 Diphosphate + NADH + H2O (R13211)
  3 ATP + NADPH + 3 CO2 + HCO3- + 2 NADH + 4 Reduced ferredoxin + 7 H+ <=> 3 ADP + NADP+ + Oxaloacetate + 3 Orthophosphate + 2 NAD+ + 4 Oxidized ferredoxin + H2O (R13222)
  ATP + 3-Aminoavenalumate + Nitrite <=> AMP + Diphosphate + 3-Diazoavenalumate + H2O (R13241, EC 6.7.1.2)
  ATP + Very-long-chain acyl-CoA + HCO3- <=> ADP + Orthophosphate + Very-long-chain alpha-carboxyacyl-CoA (R13256, EC 6.4.1.-)
  ATP + Meromycolic acid + Acyl-carrier protein <=> AMP + Diphosphate + Meromycoloyl-[acp Pks13] (R13274, EC 6.2.1.-)
  ATP + 2 N1-Hydroxy-N1-succinylputrescine <=> AMP + Diphosphate + Pre-putrebactin (R13315, EC 6.3.2.63)
  ATP + Pre-putrebactin <=> AMP + Diphosphate + Putrebactin (R13316, EC 6.3.2.63)
  2 ATP + 2 N1-Hydroxy-N1-succinylputrescine <=> 2 AMP + 2 Diphosphate + Putrebactin (R13317, EC 6.3.2.63)
  ATP + 2 N1-Hydroxy-N1-succinylcadaverine <=> AMP + Diphosphate + Bisucaberin B (R13318, EC 6.3.2.64)
  ATP + Bisucaberin B <=> AMP + Diphosphate + Bisucaberin (R13319, EC 6.3.2.64)
  2 ATP + 2 N1-Hydroxy-N1-succinylcadaverine <=> 2 AMP + 2 Diphosphate + Bisucaberin (R13320, EC 6.3.2.64)
  2 ATP + 2 L-Glutamine + 2 FMN <=> 2 AMP + 2 Diphosphate + 2 3-Amino-1,5-dihydropyridine-2,6-dione + 2 Reduced FMN (R13353, EC 4.3.3.9)
  2 ATP + 2 L-Glutamine + Oxygen + 2 FMN <=> 2 AMP + 2 Diphosphate + Indigoidine + 2 H2O + 2 Reduced FMN (R13355, EC 4.3.3.9)
  ATP + UDP-2-acetamido-4-amino-2,4,6-trideoxy-D-galactose + 2-Oxoglutarate <=> ADP + Orthophosphate + UDP-yelosamine (R13401, EC 6.3.2.65)
  S,S-Dimethyl-beta-propiothetin + ATP + CoA <=> Dimethyl sulfide + Propenoyl-CoA + ADP + Orthophosphate (R13453)
  (25R)-3-Oxocholest-4-en-26-oate + ATP + CoA <=> (25R)-3-Oxocholest-4-en-26-oyl-CoA + AMP + Diphosphate (R13461, EC 6.2.1.42)
  ATP + N-Acetylmuramate <=> ADP + N-Acetylmuramic acid 6-phosphate (R13489, EC 2.7.1.-)
  ATP + L-beta-Phenylalanine + CoA <=> AMP + Diphosphate + beta-Phenylalanoyl-CoA (R13496, EC 6.2.1.78)
  ATP + L-beta-Phenylalanine <=> Diphosphate + (3R)-beta-Phenylalanineadenylate (R13497, EC 6.2.1.78)
  2 ATP + 2 3-(4-Hydroxyphenyl)pyruvate <=> 2 AMP + 2 Diphosphate + Atromentin (R13505, EC 6.4.1.10)
  ATP + 3-(4-Hydroxyphenyl)pyruvate + Peptidyl-carrier protein <=> AMP + Diphosphate + 3-(4-Hydroxyphenyl)pyruvoyl-[pcp] (R13506, EC 6.4.1.10)
  ATP + 3-(4-Hydroxyphenyl)pyruvate + 3-(4-Hydroxyphenyl)pyruvoyl-[pcp] <=> AMP + Diphosphate + Atromentin + Peptidyl-carrier protein (R13507, EC 6.4.1.10)
  2 ATP + 2 Phenylpyruvate <=> 2 AMP + 2 Diphosphate + Polyporic acid (R13509, EC 6.4.1.11)
  ATP + Phenylpyruvate + Peptidyl-carrier protein <=> AMP + Diphosphate + 3-Pheny-2-oxopropanoyl-[pcp] (R13510, EC 6.4.1.11)
  ATP + Phenylpyruvate + 3-Pheny-2-oxopropanoyl-[pcp] <=> AMP + Diphosphate + Polyporic acid + Peptidyl-carrier protein (R13511, EC 6.4.1.11)
  ATP + Guanylylpyridinol <=> Guanylylpyridinol adenylate + Diphosphate (R13520, EC 2.7.7.110)
  2 ATP + 2 Indolepyruvate <=> 2 AMP + 2 Diphosphate + Didemethylasterriquinone D (R13526, EC 6.4.1.12)
  ATP + Indolepyruvate + Peptidyl-carrier protein <=> ATP + Diphosphate + (Indol-3-yl)pyruvoyl-[peptidyl-carrier protein] (R13527, EC 6.4.1.12)
  ATP + Indolepyruvate + (Indol-3-yl)pyruvoyl-[peptidyl-carrier protein] <=> ATP + Diphosphate + Didemethylasterriquinone D + Peptidyl-carrier protein (R13528, EC 6.4.1.12)
  [Protein]-L-cysteine + Pyridinium-3,5-biscarboxylic acid mononucleotide + ATP + Reduced acceptor <=> [Protein]-L-cysteine + Pyridinium-3-carboxy-5-thiocarboxylic acid mononucleotide + AMP + Diphosphate + Acceptor (R13530, EC 4.4.1.45)
  [Protein]-L-cysteine + Pyridinium-3-carboxy-5-thiocarboxylic acid mononucleotide + ATP + Reduced acceptor <=> [Protein]-L-cysteine + Pyridinium-3,5-bisthiocarboxylate mononucleotide + AMP + Diphosphate + Acceptor (R13532, EC 4.4.1.45)
  ATP + L-Lysine + [L-Lysyl-carrier protein] <=> AMP + Diphosphate + L-Lysyl-[L-lysyl-carrier protein] (R13534, EC 6.2.1.77)
  ATP + L-Lysine <=> Diphosphate + (L-Lysyl)adenylate (R13535, EC 6.2.1.77)
  Sulfoacetyl-CoA + ADP + Orthophosphate <=> Sulfoacetate + ATP + CoA (R13566, EC 6.2.1.-)
  3-Sulfopropionyl-CoA + ADP + Orthophosphate <=> 3-Sulfopropionate + ATP + CoA (R13572, EC 6.2.1.-)

Pathways
  Oxidative phosphorylation (map00190)
  Photosynthesis (map00195)
  Purine metabolism (map00230)
  One carbon pool by folate (map00670)
  Zeatin biosynthesis (map00908)
  Biosynthesis of various antibiotics (map00998)
  Metabolic pathways (map01100)
  Biosynthesis of secondary metabolites (map01110)
  Nucleotide metabolism (map01232)
  Biosynthesis of cofactors (map01240)
  Bacterial secretion system (map03070)
  Calcium signaling pathway (map04020)
  HIF-1 signaling pathway (map04066)
  Neuroactive ligand-receptor interaction (map04080)
  Neuroactive ligand signaling (map04082)
  Lysosome (map04142)
  Efferocytosis (map04148)
  Necroptosis (map04217)
  Platelet activation (map04611)
  NOD-like receptor signaling pathway (map04621)
  Thermogenesis (map04714)
  Synaptic vesicle cycle (map04721)
  Taste transduction (map04742)
  Inflammatory mediator regulation of TRP channels (map04750)
  Insulin secretion (map04911)
  Prolactin signaling pathway (map04917)
  Renin secretion (map04924)
  Type II diabetes mellitus (map04930)
  Parkinson disease (map05012)
  Pathways of neurodegeneration - multiple diseases (map05022)
  Pertussis (map05133)
  Hypertrophic cardiomyopathy (map05410)
  Diabetic cardiomyopathy (map05415)

Modules
  Adenine ribonucleotide biosynthesis, IMP => ADP,ATP (M00049)
  F-type ATPase, prokaryotes and chloroplasts (M00157)
  F-type ATPase, eukaryotes (M00158)
  V/A-type ATPase, prokaryotes (M00159)
  V-type ATPase, eukaryotes (M00160)
  Puromycin biosynthesis, ATP => puromycin (M00889)

Networks
  Efferocytosis (nt06535)
  Neuroactive ligand signaling (nt06544)

Classification
  Compounds with biological roles > Nucleic acids > Nucleotides > Ribonucleotides
  Compounds with biological roles > Vitamins and cofactors > Cofactors > Coenzymes
  Glycosides > N-glycosides

Comment
  Same as: D08646

Cross-references
  CAS: 56-65-5
  PubChem: 3304
  ChEBI: 15422
  KNApSAcK: C00001491
  PDB-CCD: ATP[PDBj]
  NIKKAJI: J10.680A
